ketogluconate metabolism (PW002003)

Organism: Escherichia coli K-12 MG1655
Source: ECMDB

Proteins:
2,3-diketo-L-gulonate reductase (dlgD, b3575, P37672); 2,5-diketo-D-gluconic acid reductase A (dkgA, b3012, Q46857); 2,5-diketo-D-gluconic acid reductase B (dkgB, b0207, P30863); 6-phosphogluconate dehydrogenase, decarboxylating (gnd, b2029, P00350); Gluconate 5-dehydrogenase (idnO, b4266, P0A9P9); Glyoxylate/hydroxypyruvate reductase B (ghrB, b3553, P37666); KHG/KDPG aldolase (eda, b1850, P0A955); L-idonate 5-dehydrogenase (idnD, b4267, P39346); Phosphogluconate dehydratase (edd, b1851, P0ADF6); Thermosensitive gluconokinase (idnK, b4268, P39208)

Metabolites:
2,5-Diketo-D-gluconate; 2-Dehydro-D-gluconate; 2-Keto-3-deoxy-6-phosphogluconic acid; 5-Keto-D-gluconate; ADP; Adenosine triphosphate; Carbon dioxide; D-Glyceraldehyde 3-phosphate; D-Ribulose 5-phosphate; Gluconic acid; Hydrogen ion; L-Idonate; NADP; NADPH; Pyruvic acid; Water

Reactions of these enzymes among the pathway's metabolites:
1. 2,5-Diketo-D-gluconate + NADPH + Hydrogen ion => NADP + 5-Keto-D-gluconate; enzyme: Glyoxylate/hydroxypyruvate reductase B (ghrB)
2. 5-Keto-D-gluconate + Hydrogen ion + NADPH => NADP + Gluconic acid; enzyme: Gluconate 5-dehydrogenase (idnO)
3. 2-Keto-3-deoxy-6-phosphogluconic acid => D-Glyceraldehyde 3-phosphate + Pyruvic acid; enzyme: KHG/KDPG aldolase (eda)
4. L-Idonate + NADP => Hydrogen ion + NADPH + 5-Keto-D-gluconate; enzyme: L-idonate 5-dehydrogenase (idnD)